Organism: Escherichia coli (strain K12)

Sub-pathway: glycine from L-serine
Step 1 of 1: Serine hydroxymethyltransferase, gene glyA (b2551), UniProt P0A825, EC 2.1.2.1
  (6R)-5,10-methylene-5,6,7,8-tetrahydrofolate + glycine + H2O = (6S)-5,6,7,8-tetrahydrofolate + L-serine [RHEA:15481] PMID:10858298, PMID:12773539, PMID:1517215, PMID:19883126, PMID:3891721, PMID:7925461
  L-allo-threonine = acetaldehyde + glycine [RHEA:26209] PMID:10858298, PMID:1517215, PMID:19883126, PMID:3891721
  (6R)-5,10-methenyltetrahydrofolate + H2O = (6S)-5-formyl-5,6,7,8-tetrahydrofolate + H(+) [RHEA:34767] PMID:10858298, PMID:2201683
  Cofactors: pyridoxal 5'-phosphate
  Location: Cytoplasm
  Evidence for the pathway: curator inference

Pathway: glycine biosynthesis (amino-acid biosynthesis) in Escherichia coli (strain K12).
